alkane oxidation

Organisms with evidence: Arabidopsis thaliana col Inferred by computational analysis [Vanhanen00], Candida cloacae Inferred from experiment [Vanhanen00], Candida maltosa Inferred from experiment [Scheller98], Candida tropicalis Inferred from experiment [Craft03], Yarrowia lipolytica Inferred from experiment [Gatter14]
Source: MetaCyc

Identifier: PWY-2724
Synonyms: fatty acid ω-oxidation
Pathway class: Fatty Acid Degradation
Expected taxonomic range: Embryophyta; Fungi
Key reactions: long-chain fatty alcohol oxidase; alkane omega-hydroxylase
References: PMID 16046182, 14532053, 24931727, 9829987, 16086248, 10660617

Summary:
Industrially important yeasts such as Candida cloacae and Candida tropicalis are capable of taking up and utilizing alkanes and long chain fatty acids as sole carbon sources for growth. Alkanes and long chain fatty acids are first metabolized through ω-oxidation. The methyl group at the end of the molecule (the ω carbon) is oxidized to a hydroxyl group, then to an oxo group, and finally to a carboxyl group. The long chain dicarboxylates derived from ω-oxidation then enter the β-oxidation pathway for further degradation.

In alkane-utilizing yeasts the CYP52 subfamily of cytochrome P450s and their corresponding NADPH cytochrome P450 reductases form the monooxygenase system that catalyzes the ω-oxidation steps in the utilization of alkanes and fatty acids [PMID 14532053]. In Candida cloacae and Candida tropicalis the oxidation of the ω-hydroxy group of the intermediate ω-alcohol, or ω-hydroxy fatty acid is catalyzed by an alcohol oxidase [PMID 16046182]. This differs from what is known of ω oxidation in other species including animals and certain alkane-, or fatty acid-, utilizing bacteria. In those organisms, the conversion is catalyzed by an alcohol dehydrogenase.

The finding of the potential Arabidopsis homolog of the yeast alcohol oxidase suggests that plants may also operate such an ω oxidation pathway. Confirmation of the hypothesis awaits the functional characterization of the homolog and the identification of other enzymes involved in the pathway. The role of the pathway in plants is probably in wax biosynthesis, rather than in fatty acid degradation [PMID 10660617].

Reactions in order:
1. a long-chain alkane + oxygen + a reduced [NADPH-hemoprotein reductase] => a long-chain fatty alcohol + an oxidized [NADPH-hemoprotein reductase] + H2O (EC 1.14.14.-; RXN-4443)
   enzyme: alkane ω-hydroxylase [Candida maltosa], encoded by CYP52A3-A (P16496); located in endoplasmic reticulum membrane
2. a long-chain fatty alcohol + oxygen => a long-chain fatty aldehyde + hydrogen peroxide (EC 1.1.3.20; RXN-4444)
   enzyme: long-chain fatty alcohol oxidase [Candida cloacae], encoded by fao2 (Q9P8D7), fao1 (Q9P8D8)
   enzyme: long-chain-alcohol oxidase [Arabidopsis thaliana], encoded by AtFAO3 (At3g23410)
   enzyme: long-chain fatty alcohol oxidase [Arabidopsis thaliana], encoded by AtFAO3 (At3g23410)
3. a fatty aldehyde + NAD+ + H2O => a fatty acid + NADH + 2 H+ (EC 1.2.1.3; RXN-4142)
   enzyme: fatty aldehyde dehydrogenase, gene not recorded
   enzyme: fatty aldehyde dehydrogenase [Homo sapiens], encoded by ALDH3A2 (P51648); located in peroxisomal membrane, endoplasmic reticulum
4. a fatty acid + oxygen + NADPH + H+ => an ω-hydroxy fatty acid + NADP+ + H2O (EC 1.14.13.-; RXN-4464)
   enzyme: fatty acid monooxygenase [Bacillus megaterium], encoded by CYP102A1 (BG04_163)
5. an ω-hydroxy fatty acid + oxygen => an ω-oxo fatty acid + hydrogen peroxide (EC 1.1.3.-; RXN-4465)
   enzyme: ω-hydroxy fatty acid oxidase [Candida cloacae], encoded by fao1 (Q9P8D8), fao2 (Q9P8D7)
   enzyme: omega-hydroxy fatty acid oxidase [Arabidopsis thaliana], encoded by AtFAO3 (At3g23410)
6. an ω-oxo fatty acid + H2O + NAD+ => an α,ω-dicarboxylate + NADH + 2 H+ (EC 1.2.1.-; RXN-4466)
   no enzyme is linked to this step in the database

Genes (6): CYP52A3-A, fao2, AtFAO3, fao1, ALDH3A2, CYP102A1
